Ccdc177: innate immunity interactions
Curated in InnateDB. Organism: Mus musculus.

- Ccdc177 interacts with Tal1 (physical association; Ccdc177 dna). chromatin immunoprecipitation assay, hematopoietic progenitor cell, hematopoietic cell line, PMID 19346495